Possible Homo sapiens genes, matched automatically to the figure's text: TLR1, TLR4, TLR2, TLR6, TIRAP, MAL, MYD88, TLR7, TLR3, TLR8, IRAK1, TLR9, TRAF6, IRF5, IRF7, IRF3

Caption: Toll-like receptor signaling in liver cells. Activation of a given TLR pathway is dependent on the nature of the stimulus. LPS: Lipopolysaccharide; TLR: Toll-like receptor; HBV: Hepatitis B virus; HCV: Hepatitis C virus; MyD88: Myeloid differentiation factor 88; IRAK: Interleukin-1 receptor-associated kinase; TIRAP: Toll-interleukin-1 receptor domain containing adaptor protein; TIR: Toll-interleukin-1 receptor; TRAM: TIR-domain-containing adapter molecule; IRF: Interferon regulatory factor; TRAF: Tumor necrosis factor receptor-associated factor; TAM: Tumor-associated macrophage; TAK: Transforming growth factor β-activated protein kinase; NF-κB: Nuclear factor kappa B; MAPK: Mitogen-activated protein kinase; TRIF: TIR-domain-containing adapter-inducing interferon-β; RIP: Receptor-interacting protein; IκB: Inhibitor of NF-κB; IFN: Interferon.
Paper: Role of innate immunity in the development of hepatocellular carcinoma. Rajagopal N Aravalli. World J Gastroenterol. 2013 Nov 21;19(43):7500-7514. PMC3837249, F1
Pathway figure: Toll-like receptor signaling in liver cells
